FLOT2: pathway-derived functional interactions
Reactome functional interaction network. Organism: Homo sapiens.

FLOT2 is acted on by [expression control] STAT3.
FLOT2 is functionally linked, without direction, to [same complex, shared input] LRFN3.
FLOT2 is functionally linked, without direction, to [same complex] FLOT1.
FLOT2 is functionally linked, without direction, to [same reaction] PDCD6IP, SDCBP.